MNXR153646: Glycolipid 1,2-alpha-D-mannosyltransferase

Reaction: GDP + alpha D mannosyl 3 beta D mannosyl diacetylchitodiphosphodolichol = GDP-alpha-D-mannose + (alpha-D-mannosyl)2-beta-D-mannosyl-diacetylchitobiosyldiphosphodolichol
Not balanced or not checked.
Compounds:
- GDP (MNXM1103285; chebi:58189), C10H12N5O11P2, charge -3, SMILES NC1=NC2=C(N=CN2[C@@H]2O[C@H](COP(=O)([O-])OP(=O)([O-])[O-])[C@@H](O)[C@H]2O)C(=O)N1
- alpha D mannosyl 3 beta D mannosyl diacetylchitodiphosphodolichol (MNXM6533; biggM:m3macchitppdol)
- GDP-alpha-D-mannose (MNXM1104188; chebi:57527), C16H23N5O16P2, charge -2, SMILES NC1=NC2=C(N=CN2[C@@H]2O[C@H](COP(=O)([O-])OP(=O)([O-])O[C@H]3O[C@H](CO)[C@@H](O)[C@H](O)[C@@H]3O)[C@@H](O)[C@H]2O)C(=O)N1
- (alpha-D-mannosyl)2-beta-D-mannosyl-diacetylchitobiosyldiphosphodolichol (MNXM31419; chebi:28049)
EC numbers: 2.4.1.131 (GDP-Man:Man3GlcNAc2-PP-dolichol alpha-1,2-mannosyltransferase)

The same reaction in each source database:
- BiGG G12MT1_cho (Glycolipid 1,2-alpha-D-mannosyltransferase): GDP C10H12N5O11P2 + H+ + (alpha-D-mannosyl)3-beta-D-mannosyl-diacetylchitodiphosphodolichol = GDP-D-mannose + (alpha-D-mannosyl)2-beta-D-mannosyl-diacetylchitobiosyldiphosphodolichol
- BiGG G12MT1g (Glycolipid 1 2 alpha D mannosyltransferase Golgi apparatus): GDP C10H12N5O11P2 + H+ + alpha D mannosyl 3 beta D mannosyl diacetylchitodiphosphodolichol C55H94N2O37P2 = GDP-D-mannose + alpha D mannosyl 2 beta D mannosyl diacetylchitobiosyldiphosphodolichol C49H84N2O32P2
- ModelSEED rxn09509 (Glycolipid 1,2-alpha-D-mannosyltransferase, Golgi apparatus; G12MT1g; Glycolipid 1,2-alpha-D-mannosyltransferase): GDP-mannose + (alpha-D-mannosyl)2-beta-D-mannosyl-diacetylchitobiosyldiphosphodolichol = GDP + (alpha-D-mannosyl)3-beta-D-mannosyl-diacetylchitodiphosphodolichol
